echinacoside
organism not stated, Comparative Toxicogenomics Database, MeSH C060297

Interactions in context:
- echinacoside inhibits the reaction [Rotenone results in increased cleavage of CASP3 protein] (PMID 23189969)
- staurosporine aglycone inhibits the reaction [echinacoside inhibits the reaction [Rotenone results in increased cleavage of CASP3 protein]] (PMID 23189969)
- U 0126 inhibits the reaction [echinacoside inhibits the reaction [Rotenone results in increased cleavage of CASP3 protein]] (PMID 23189969)
- echinacoside inhibits the reaction [Rotenone results in decreased phosphorylation of MAPK1 protein] (PMID 23189969)
- staurosporine aglycone inhibits the reaction [echinacoside inhibits the reaction [Rotenone results in decreased phosphorylation of MAPK1 protein]] (PMID 23189969)
- U 0126 inhibits the reaction [echinacoside inhibits the reaction [Rotenone results in decreased phosphorylation of MAPK1 protein]] (PMID 23189969)
- echinacoside inhibits the reaction [Rotenone results in decreased phosphorylation of MAPK3 protein] (PMID 23189969)
- staurosporine aglycone inhibits the reaction [echinacoside inhibits the reaction [Rotenone results in decreased phosphorylation of MAPK3 protein]] (PMID 23189969)
- U 0126 inhibits the reaction [echinacoside inhibits the reaction [Rotenone results in decreased phosphorylation of MAPK3 protein]] (PMID 23189969)

Effects on cell and tissue processes:
- echinacoside inhibits the reaction [Rotenone results in increased release of cytochrome c from mitochondria], in Neurons (PMID 23189969)
- staurosporine aglycone inhibits the reaction [echinacoside inhibits the reaction [Rotenone results in increased release of cytochrome c from mitochondria]], in Neurons (PMID 23189969)
- U 0126 inhibits the reaction [echinacoside inhibits the reaction [Rotenone results in increased release of cytochrome c from mitochondria]], in Neurons (PMID 23189969)
